One subsystem of Zhuang2011 - Ecoli FBA with membrane economics (BioModels MODEL1105030000), a genome-scale metabolic model of Escherichia coli: 10 reactions and 11 genes.

1. alanine racemase, EC 5.1.1.1
   L-Alanine <-> D-Alanine  (cytoplasm)
   Genes: alr [b4053] or dadX [b1190]

2. D Amino acid dehydrogenase, EC 1.4.99.1
   D-Alanine + Flavin-adenine-dinucleotide-oxidized + H2O -> Flavin-adenine-dinucleotide-reduced + Ammonium + Pyruvate  (cytoplasm)
   Genes: dadA [b1189]

3. L alanine transaminase, EC 2.6.1.2
   2-Oxoglutarate + L-Alanine <-> L-Glutamate + Pyruvate  (cytoplasm)

4. aspartate transaminase, EC 2.6.1.1
   2-Oxoglutarate + L-Aspartate <-> L-Glutamate + Oxaloacetate  (cytoplasm)
   Genes: aspC [b0928]

5. L asparaginase, EC 3.5.1.1, 3.5.1.38, 3.5.5.4
   L-Asparagine + H2O -> L-Aspartate + Ammonium  (periplasm)
   Genes: ansB [b2957]

6. Valine pyruvate aminotransferase
   3-Methyl-2-oxobutanoate + L-Alanine -> Pyruvate + L-Valine  (cytoplasm)
   Genes: avtA [b3572]

7. L asparaginase, EC 3.5.1.1, 3.5.1.38, 3.5.5.4
   L-Asparagine + H2O -> L-Aspartate + Ammonium  (cytoplasm)
   Genes: ansA [b1767] or iaaA [b0828]

8. asparagine synthase glutamine hydrolysing, EC 6.3.5.4
   L-Aspartate + ATP + L-Glutamine + H2O -> AMP + L-Asparagine + L-Glutamate + H + Diphosphate  (cytoplasm)
   Genes: asnB [b0674]

9. asparagine synthetase, EC 6.3.1.1, 6.3.5.4
   L-Aspartate + ATP + Ammonium -> AMP + L-Asparagine + H + Diphosphate  (cytoplasm)
   Genes: asnA [b3744]

10. L aspartase, EC 4.3.1.1
   L-Aspartate -> Fumarate + Ammonium  (cytoplasm)
   Genes: aspA [b4139]

Genes: alr, dadX, ansA, iaaA, ansB, asnB, asnA, aspA, aspC, dadA, avtA

Subsystem: Alanine and Aspartate Metabolism